4-(5-benzo(1,3)dioxol-5-yl-4-pyridin-2-yl-1H-imidazol-2-yl)benzamide (part 67 of 119)
Homo sapiens, Comparative Toxicogenomics Database, MeSH C459179

- [NOG protein co-treated with Valproic Acid co-treated with dorsomorphin co-treated with 4-(5-benzo(1,3)dioxol-5-yl-4-pyridin-2-yl-1H-imidazol-2-yl)benzamide] results in decreased expression of MORF4L2-AS1 mRNA (PMID 27188386)
- [NOG protein co-treated with Valproic Acid co-treated with dorsomorphin co-treated with 4-(5-benzo(1,3)dioxol-5-yl-4-pyridin-2-yl-1H-imidazol-2-yl)benzamide] results in increased expression of MORN3 mRNA (PMID 27188386)
- [NOG protein co-treated with Phenylmercuric Acetate co-treated with dorsomorphin co-treated with 4-(5-benzo(1,3)dioxol-5-yl-4-pyridin-2-yl-1H-imidazol-2-yl)benzamide] results in decreased expression of MORN4 mRNA (PMID 27188386)
- [NOG protein co-treated with Valproic Acid co-treated with dorsomorphin co-treated with 4-(5-benzo(1,3)dioxol-5-yl-4-pyridin-2-yl-1H-imidazol-2-yl)benzamide] results in decreased expression of MORN4 mRNA (PMID 27188386)
- [NOG protein co-treated with trichostatin A co-treated with dorsomorphin co-treated with 4-(5-benzo(1,3)dioxol-5-yl-4-pyridin-2-yl-1H-imidazol-2-yl)benzamide] results in decreased expression of MOSMO mRNA (PMID 27188386)
- [NOG protein co-treated with Valproic Acid co-treated with dorsomorphin co-treated with 4-(5-benzo(1,3)dioxol-5-yl-4-pyridin-2-yl-1H-imidazol-2-yl)benzamide] results in decreased expression of MOSMO mRNA (PMID 27188386)
- [NOG protein co-treated with Phenylmercuric Acetate co-treated with dorsomorphin co-treated with 4-(5-benzo(1,3)dioxol-5-yl-4-pyridin-2-yl-1H-imidazol-2-yl)benzamide] results in increased expression of MOSPD1 mRNA (PMID 27188386)
- [NOG protein co-treated with trichostatin A co-treated with dorsomorphin co-treated with 4-(5-benzo(1,3)dioxol-5-yl-4-pyridin-2-yl-1H-imidazol-2-yl)benzamide] results in decreased expression of MOV10 mRNA (PMID 27188386)
- [NOG protein co-treated with Valproic Acid co-treated with dorsomorphin co-treated with 4-(5-benzo(1,3)dioxol-5-yl-4-pyridin-2-yl-1H-imidazol-2-yl)benzamide] results in decreased expression of MOV10 mRNA (PMID 27188386)
- [NOG protein co-treated with Valproic Acid co-treated with dorsomorphin co-treated with 4-(5-benzo(1,3)dioxol-5-yl-4-pyridin-2-yl-1H-imidazol-2-yl)benzamide] results in increased expression of MOXD1 mRNA (PMID 27188386)
- [NOG protein co-treated with Phenylmercuric Acetate co-treated with dorsomorphin co-treated with 4-(5-benzo(1,3)dioxol-5-yl-4-pyridin-2-yl-1H-imidazol-2-yl)benzamide] results in increased expression of MPC1 mRNA (PMID 27188386)
- [NOG protein co-treated with Valproic Acid co-treated with dorsomorphin co-treated with 4-(5-benzo(1,3)dioxol-5-yl-4-pyridin-2-yl-1H-imidazol-2-yl)benzamide] results in increased expression of MPC1 mRNA (PMID 27188386)
- [NOG protein co-treated with Phenylmercuric Acetate co-treated with dorsomorphin co-treated with 4-(5-benzo(1,3)dioxol-5-yl-4-pyridin-2-yl-1H-imidazol-2-yl)benzamide] results in increased expression of MPC2 mRNA (PMID 27188386)
- [NOG protein co-treated with p-Chloromercuribenzoic Acid co-treated with dorsomorphin co-treated with 4-(5-benzo(1,3)dioxol-5-yl-4-pyridin-2-yl-1H-imidazol-2-yl)benzamide] results in increased expression of MPHOSPH8 mRNA (PMID 27188386)
- [NOG protein co-treated with Phenylmercuric Acetate co-treated with dorsomorphin co-treated with 4-(5-benzo(1,3)dioxol-5-yl-4-pyridin-2-yl-1H-imidazol-2-yl)benzamide] results in decreased expression of MPHOSPH9 mRNA (PMID 27188386)
- [NOG protein co-treated with Valproic Acid co-treated with dorsomorphin co-treated with 4-(5-benzo(1,3)dioxol-5-yl-4-pyridin-2-yl-1H-imidazol-2-yl)benzamide] results in decreased expression of MPHOSPH9 mRNA (PMID 27188386)
- [NOG protein co-treated with p-Chloromercuribenzoic Acid co-treated with dorsomorphin co-treated with 4-(5-benzo(1,3)dioxol-5-yl-4-pyridin-2-yl-1H-imidazol-2-yl)benzamide] results in decreased expression of MPI mRNA (PMID 27188386)
- [NOG protein co-treated with Phenylmercuric Acetate co-treated with dorsomorphin co-treated with 4-(5-benzo(1,3)dioxol-5-yl-4-pyridin-2-yl-1H-imidazol-2-yl)benzamide] results in decreased expression of MPI mRNA (PMID 27188386)
- [4-(5-benzo(1,3)dioxol-5-yl-4-pyridin-2-yl-1H-imidazol-2-yl)benzamide co-treated with Tretinoin] inhibits the reaction [Chir 99021 results in increased expression of MPP1 mRNA] (PMID 31711903)
- 4-(5-benzo(1,3)dioxol-5-yl-4-pyridin-2-yl-1H-imidazol-2-yl)benzamide inhibits the reaction [Chir 99021 results in increased expression of MPP1 mRNA] (PMID 31711903)
- [NOG protein co-treated with Phenylmercuric Acetate co-treated with dorsomorphin co-treated with 4-(5-benzo(1,3)dioxol-5-yl-4-pyridin-2-yl-1H-imidazol-2-yl)benzamide] results in increased expression of MPP1 mRNA (PMID 27188386)
- [NOG protein co-treated with Valproic Acid co-treated with dorsomorphin co-treated with 4-(5-benzo(1,3)dioxol-5-yl-4-pyridin-2-yl-1H-imidazol-2-yl)benzamide] results in increased expression of MPP1 mRNA (PMID 27188386)
- [NOG protein co-treated with Phenylmercuric Acetate co-treated with dorsomorphin co-treated with 4-(5-benzo(1,3)dioxol-5-yl-4-pyridin-2-yl-1H-imidazol-2-yl)benzamide] results in decreased expression of MPP2 mRNA (PMID 27188386)
- [NOG protein co-treated with belinostat co-treated with dorsomorphin co-treated with 4-(5-benzo(1,3)dioxol-5-yl-4-pyridin-2-yl-1H-imidazol-2-yl)benzamide] results in decreased expression of MPPED2 mRNA (PMID 27188386)
- [NOG protein co-treated with entinostat co-treated with dorsomorphin co-treated with 4-(5-benzo(1,3)dioxol-5-yl-4-pyridin-2-yl-1H-imidazol-2-yl)benzamide] results in decreased expression of MPPED2 mRNA (PMID 27188386)
- [NOG protein co-treated with Panobinostat co-treated with dorsomorphin co-treated with 4-(5-benzo(1,3)dioxol-5-yl-4-pyridin-2-yl-1H-imidazol-2-yl)benzamide] results in decreased expression of MPPED2 mRNA (PMID 27188386)
- [NOG protein co-treated with trichostatin A co-treated with dorsomorphin co-treated with 4-(5-benzo(1,3)dioxol-5-yl-4-pyridin-2-yl-1H-imidazol-2-yl)benzamide] results in increased expression of MPRIP mRNA (PMID 27188386)
- [NOG protein co-treated with Valproic Acid co-treated with dorsomorphin co-treated with 4-(5-benzo(1,3)dioxol-5-yl-4-pyridin-2-yl-1H-imidazol-2-yl)benzamide] results in increased expression of MPRIP mRNA (PMID 27188386)
- [NOG protein co-treated with Panobinostat co-treated with dorsomorphin co-treated with 4-(5-benzo(1,3)dioxol-5-yl-4-pyridin-2-yl-1H-imidazol-2-yl)benzamide] results in increased expression of MPZ mRNA (PMID 27188386)
- [NOG protein co-treated with trichostatin A co-treated with dorsomorphin co-treated with 4-(5-benzo(1,3)dioxol-5-yl-4-pyridin-2-yl-1H-imidazol-2-yl)benzamide] results in increased expression of MPZ mRNA (PMID 27188386)
- [NOG protein co-treated with Valproic Acid co-treated with dorsomorphin co-treated with 4-(5-benzo(1,3)dioxol-5-yl-4-pyridin-2-yl-1H-imidazol-2-yl)benzamide] results in increased expression of MPZ mRNA (PMID 27188386)
- [NOG protein co-treated with Vorinostat co-treated with dorsomorphin co-treated with 4-(5-benzo(1,3)dioxol-5-yl-4-pyridin-2-yl-1H-imidazol-2-yl)benzamide] results in increased expression of MPZ mRNA (PMID 27188386)
- [NOG protein co-treated with Phenylmercuric Acetate co-treated with dorsomorphin co-treated with 4-(5-benzo(1,3)dioxol-5-yl-4-pyridin-2-yl-1H-imidazol-2-yl)benzamide] results in increased expression of MPZL1 mRNA (PMID 27188386)
- [NOG protein co-treated with Valproic Acid co-treated with dorsomorphin co-treated with 4-(5-benzo(1,3)dioxol-5-yl-4-pyridin-2-yl-1H-imidazol-2-yl)benzamide] results in increased expression of MPZL1 mRNA (PMID 27188386)
- [NOG protein co-treated with mercuric bromide co-treated with dorsomorphin co-treated with 4-(5-benzo(1,3)dioxol-5-yl-4-pyridin-2-yl-1H-imidazol-2-yl)benzamide] results in increased expression of MPZL2 mRNA (PMID 27188386)
- [NOG protein co-treated with Phenylmercuric Acetate co-treated with dorsomorphin co-treated with 4-(5-benzo(1,3)dioxol-5-yl-4-pyridin-2-yl-1H-imidazol-2-yl)benzamide] results in increased expression of MPZL2 mRNA (PMID 27188386)
- [NOG protein co-treated with Phenylmercuric Acetate co-treated with dorsomorphin co-treated with 4-(5-benzo(1,3)dioxol-5-yl-4-pyridin-2-yl-1H-imidazol-2-yl)benzamide] results in increased expression of MPZL3 mRNA (PMID 27188386)
- [NOG protein co-treated with Valproic Acid co-treated with dorsomorphin co-treated with 4-(5-benzo(1,3)dioxol-5-yl-4-pyridin-2-yl-1H-imidazol-2-yl)benzamide] results in increased expression of MPZL3 mRNA (PMID 27188386)
- [NOG protein co-treated with Phenylmercuric Acetate co-treated with dorsomorphin co-treated with 4-(5-benzo(1,3)dioxol-5-yl-4-pyridin-2-yl-1H-imidazol-2-yl)benzamide] results in decreased expression of MRC2 mRNA (PMID 27188386)
- [NOG protein co-treated with entinostat co-treated with dorsomorphin co-treated with 4-(5-benzo(1,3)dioxol-5-yl-4-pyridin-2-yl-1H-imidazol-2-yl)benzamide] results in increased expression of MRGPRF mRNA (PMID 27188386)
- [NOG protein co-treated with mercuric bromide co-treated with dorsomorphin co-treated with 4-(5-benzo(1,3)dioxol-5-yl-4-pyridin-2-yl-1H-imidazol-2-yl)benzamide] results in increased expression of MRGPRF mRNA (PMID 27188386)
- [NOG protein co-treated with Phenylmercuric Acetate co-treated with dorsomorphin co-treated with 4-(5-benzo(1,3)dioxol-5-yl-4-pyridin-2-yl-1H-imidazol-2-yl)benzamide] results in increased expression of MRGPRF mRNA (PMID 27188386)
- [NOG protein co-treated with Valproic Acid co-treated with dorsomorphin co-treated with 4-(5-benzo(1,3)dioxol-5-yl-4-pyridin-2-yl-1H-imidazol-2-yl)benzamide] results in increased expression of MRGPRF mRNA (PMID 27188386)
- [NOG protein co-treated with Valproic Acid co-treated with dorsomorphin co-treated with 4-(5-benzo(1,3)dioxol-5-yl-4-pyridin-2-yl-1H-imidazol-2-yl)benzamide] results in increased expression of MRO mRNA (PMID 27188386)
- [NOG protein co-treated with Phenylmercuric Acetate co-treated with dorsomorphin co-treated with 4-(5-benzo(1,3)dioxol-5-yl-4-pyridin-2-yl-1H-imidazol-2-yl)benzamide] results in increased expression of MROH1 mRNA (PMID 27188386)
- [NOG protein co-treated with Valproic Acid co-treated with dorsomorphin co-treated with 4-(5-benzo(1,3)dioxol-5-yl-4-pyridin-2-yl-1H-imidazol-2-yl)benzamide] results in increased expression of MRPL15 mRNA (PMID 27188386)
- [NOG protein co-treated with mercuric bromide co-treated with dorsomorphin co-treated with 4-(5-benzo(1,3)dioxol-5-yl-4-pyridin-2-yl-1H-imidazol-2-yl)benzamide] results in increased expression of MRPL4 mRNA (PMID 27188386)
- [NOG protein co-treated with Phenylmercuric Acetate co-treated with dorsomorphin co-treated with 4-(5-benzo(1,3)dioxol-5-yl-4-pyridin-2-yl-1H-imidazol-2-yl)benzamide] results in increased expression of MRPL4 mRNA (PMID 27188386)
- [NOG protein co-treated with Valproic Acid co-treated with dorsomorphin co-treated with 4-(5-benzo(1,3)dioxol-5-yl-4-pyridin-2-yl-1H-imidazol-2-yl)benzamide] results in increased expression of MRPL40 mRNA (PMID 27188386)
- [NOG protein co-treated with trichostatin A co-treated with dorsomorphin co-treated with 4-(5-benzo(1,3)dioxol-5-yl-4-pyridin-2-yl-1H-imidazol-2-yl)benzamide] results in decreased expression of MRPL50 mRNA (PMID 27188386)
- [NOG protein co-treated with Valproic Acid co-treated with dorsomorphin co-treated with 4-(5-benzo(1,3)dioxol-5-yl-4-pyridin-2-yl-1H-imidazol-2-yl)benzamide] results in decreased expression of MRPL50 mRNA (PMID 27188386)
- [NOG protein co-treated with p-Chloromercuribenzoic Acid co-treated with dorsomorphin co-treated with 4-(5-benzo(1,3)dioxol-5-yl-4-pyridin-2-yl-1H-imidazol-2-yl)benzamide] results in decreased expression of MRPS14 mRNA (PMID 27188386)
- [NOG protein co-treated with Valproic Acid co-treated with dorsomorphin co-treated with 4-(5-benzo(1,3)dioxol-5-yl-4-pyridin-2-yl-1H-imidazol-2-yl)benzamide] results in increased expression of MRRF mRNA (PMID 27188386)
- [NOG protein co-treated with Phenylmercuric Acetate co-treated with dorsomorphin co-treated with 4-(5-benzo(1,3)dioxol-5-yl-4-pyridin-2-yl-1H-imidazol-2-yl)benzamide] results in increased expression of MRS2 mRNA (PMID 27188386)
- [NOG protein co-treated with Valproic Acid co-treated with dorsomorphin co-treated with 4-(5-benzo(1,3)dioxol-5-yl-4-pyridin-2-yl-1H-imidazol-2-yl)benzamide] results in increased expression of MRS2 mRNA (PMID 27188386)
- [NOG protein co-treated with Valproic Acid co-treated with dorsomorphin co-treated with 4-(5-benzo(1,3)dioxol-5-yl-4-pyridin-2-yl-1H-imidazol-2-yl)benzamide] results in decreased expression of MRTFA mRNA (PMID 27188386)
- [NOG protein co-treated with trichostatin A co-treated with dorsomorphin co-treated with 4-(5-benzo(1,3)dioxol-5-yl-4-pyridin-2-yl-1H-imidazol-2-yl)benzamide] results in decreased expression of MSANTD3 mRNA (PMID 27188386)
- [NOG protein co-treated with Valproic Acid co-treated with dorsomorphin co-treated with 4-(5-benzo(1,3)dioxol-5-yl-4-pyridin-2-yl-1H-imidazol-2-yl)benzamide] results in decreased expression of MSANTD4 mRNA (PMID 27188386)
- 4-(5-benzo(1,3)dioxol-5-yl-4-pyridin-2-yl-1H-imidazol-2-yl)benzamide promotes the reaction [Chir 99021 results in increased expression of MSGN1 mRNA] (PMID 31711903)
- Tretinoin inhibits the reaction [4-(5-benzo(1,3)dioxol-5-yl-4-pyridin-2-yl-1H-imidazol-2-yl)benzamide promotes the reaction [Chir 99021 results in increased expression of MSGN1 mRNA]] (PMID 31711903)
- [NOG protein co-treated with Phenylmercuric Acetate co-treated with dorsomorphin co-treated with 4-(5-benzo(1,3)dioxol-5-yl-4-pyridin-2-yl-1H-imidazol-2-yl)benzamide] results in decreased expression of MSH6 mRNA (PMID 27188386)
- [NOG protein co-treated with Valproic Acid co-treated with dorsomorphin co-treated with 4-(5-benzo(1,3)dioxol-5-yl-4-pyridin-2-yl-1H-imidazol-2-yl)benzamide] results in decreased expression of MSI2 mRNA (PMID 27188386)
- [NOG protein co-treated with Phenylmercuric Acetate co-treated with dorsomorphin co-treated with 4-(5-benzo(1,3)dioxol-5-yl-4-pyridin-2-yl-1H-imidazol-2-yl)benzamide] results in decreased expression of MSL1 mRNA (PMID 27188386)
- [NOG protein co-treated with trichostatin A co-treated with dorsomorphin co-treated with 4-(5-benzo(1,3)dioxol-5-yl-4-pyridin-2-yl-1H-imidazol-2-yl)benzamide] results in decreased expression of MSL1 mRNA (PMID 27188386)
- [NOG protein co-treated with Valproic Acid co-treated with dorsomorphin co-treated with 4-(5-benzo(1,3)dioxol-5-yl-4-pyridin-2-yl-1H-imidazol-2-yl)benzamide] results in decreased expression of MSL1 mRNA (PMID 27188386)
- [NOG protein co-treated with entinostat co-treated with dorsomorphin co-treated with 4-(5-benzo(1,3)dioxol-5-yl-4-pyridin-2-yl-1H-imidazol-2-yl)benzamide] results in decreased expression of MSL3 mRNA (PMID 27188386)
- [NOG protein co-treated with Phenylmercuric Acetate co-treated with dorsomorphin co-treated with 4-(5-benzo(1,3)dioxol-5-yl-4-pyridin-2-yl-1H-imidazol-2-yl)benzamide] results in decreased expression of MSL3 mRNA (PMID 27188386)
- [NOG protein co-treated with trichostatin A co-treated with dorsomorphin co-treated with 4-(5-benzo(1,3)dioxol-5-yl-4-pyridin-2-yl-1H-imidazol-2-yl)benzamide] results in decreased expression of MSL3 mRNA (PMID 27188386)
- [NOG protein co-treated with Valproic Acid co-treated with dorsomorphin co-treated with 4-(5-benzo(1,3)dioxol-5-yl-4-pyridin-2-yl-1H-imidazol-2-yl)benzamide] results in decreased expression of MSL3 mRNA (PMID 27188386)
- [NOG protein co-treated with Valproic Acid co-treated with dorsomorphin co-treated with 4-(5-benzo(1,3)dioxol-5-yl-4-pyridin-2-yl-1H-imidazol-2-yl)benzamide] results in decreased expression of MSRB2 mRNA (PMID 27188386)
- [NOG protein co-treated with entinostat co-treated with dorsomorphin co-treated with 4-(5-benzo(1,3)dioxol-5-yl-4-pyridin-2-yl-1H-imidazol-2-yl)benzamide] results in decreased expression of MSRB3 mRNA (PMID 27188386)
- [NOG protein co-treated with mercuric bromide co-treated with dorsomorphin co-treated with 4-(5-benzo(1,3)dioxol-5-yl-4-pyridin-2-yl-1H-imidazol-2-yl)benzamide] results in decreased expression of MSRB3 mRNA (PMID 27188386)
- [NOG protein co-treated with p-Chloromercuribenzoic Acid co-treated with dorsomorphin co-treated with 4-(5-benzo(1,3)dioxol-5-yl-4-pyridin-2-yl-1H-imidazol-2-yl)benzamide] results in decreased expression of MSRB3 mRNA (PMID 27188386)
- [NOG protein co-treated with trichostatin A co-treated with dorsomorphin co-treated with 4-(5-benzo(1,3)dioxol-5-yl-4-pyridin-2-yl-1H-imidazol-2-yl)benzamide] results in decreased expression of MSRB3 mRNA (PMID 27188386)
- [NOG protein co-treated with Valproic Acid co-treated with dorsomorphin co-treated with 4-(5-benzo(1,3)dioxol-5-yl-4-pyridin-2-yl-1H-imidazol-2-yl)benzamide] results in decreased expression of MSS51 mRNA (PMID 27188386)
- [NOG protein co-treated with trichostatin A co-treated with dorsomorphin co-treated with 4-(5-benzo(1,3)dioxol-5-yl-4-pyridin-2-yl-1H-imidazol-2-yl)benzamide] results in decreased expression of MST1L mRNA (PMID 27188386)
- [NOG protein co-treated with belinostat co-treated with dorsomorphin co-treated with 4-(5-benzo(1,3)dioxol-5-yl-4-pyridin-2-yl-1H-imidazol-2-yl)benzamide] results in increased expression of MSX1 mRNA (PMID 27188386)
- [NOG protein co-treated with mercuric bromide co-treated with dorsomorphin co-treated with 4-(5-benzo(1,3)dioxol-5-yl-4-pyridin-2-yl-1H-imidazol-2-yl)benzamide] results in increased expression of MSX1 mRNA (PMID 27188386)
- [NOG protein co-treated with Panobinostat co-treated with dorsomorphin co-treated with 4-(5-benzo(1,3)dioxol-5-yl-4-pyridin-2-yl-1H-imidazol-2-yl)benzamide] results in increased expression of MSX1 mRNA (PMID 27188386)
- [NOG protein co-treated with p-Chloromercuribenzoic Acid co-treated with dorsomorphin co-treated with 4-(5-benzo(1,3)dioxol-5-yl-4-pyridin-2-yl-1H-imidazol-2-yl)benzamide] results in increased expression of MSX1 mRNA (PMID 27188386)
- [NOG protein co-treated with Phenylmercuric Acetate co-treated with dorsomorphin co-treated with 4-(5-benzo(1,3)dioxol-5-yl-4-pyridin-2-yl-1H-imidazol-2-yl)benzamide] results in increased expression of MSX1 mRNA (PMID 27188386)
- [NOG protein co-treated with trichostatin A co-treated with dorsomorphin co-treated with 4-(5-benzo(1,3)dioxol-5-yl-4-pyridin-2-yl-1H-imidazol-2-yl)benzamide] results in increased expression of MSX1 mRNA (PMID 27188386)
- [NOG protein co-treated with Valproic Acid co-treated with dorsomorphin co-treated with 4-(5-benzo(1,3)dioxol-5-yl-4-pyridin-2-yl-1H-imidazol-2-yl)benzamide] results in increased expression of MSX1 mRNA (PMID 27188386)
- [NOG protein co-treated with Vorinostat co-treated with dorsomorphin co-treated with 4-(5-benzo(1,3)dioxol-5-yl-4-pyridin-2-yl-1H-imidazol-2-yl)benzamide] results in increased expression of MSX1 mRNA (PMID 27188386)
- [NOG protein co-treated with belinostat co-treated with dorsomorphin co-treated with 4-(5-benzo(1,3)dioxol-5-yl-4-pyridin-2-yl-1H-imidazol-2-yl)benzamide] results in increased expression of MSX2 mRNA (PMID 27188386)
- [NOG protein co-treated with mercuric bromide co-treated with dorsomorphin co-treated with 4-(5-benzo(1,3)dioxol-5-yl-4-pyridin-2-yl-1H-imidazol-2-yl)benzamide] results in increased expression of MSX2 mRNA (PMID 27188386)
- [NOG protein co-treated with methylmercuric chloride co-treated with dorsomorphin co-treated with 4-(5-benzo(1,3)dioxol-5-yl-4-pyridin-2-yl-1H-imidazol-2-yl)benzamide] results in increased expression of MSX2 mRNA (PMID 27188386)
- [NOG protein co-treated with Panobinostat co-treated with dorsomorphin co-treated with 4-(5-benzo(1,3)dioxol-5-yl-4-pyridin-2-yl-1H-imidazol-2-yl)benzamide] results in increased expression of MSX2 mRNA (PMID 27188386)
- [NOG protein co-treated with p-Chloromercuribenzoic Acid co-treated with dorsomorphin co-treated with 4-(5-benzo(1,3)dioxol-5-yl-4-pyridin-2-yl-1H-imidazol-2-yl)benzamide] results in increased expression of MSX2 mRNA (PMID 27188386)
- [NOG protein co-treated with Phenylmercuric Acetate co-treated with dorsomorphin co-treated with 4-(5-benzo(1,3)dioxol-5-yl-4-pyridin-2-yl-1H-imidazol-2-yl)benzamide] results in increased expression of MSX2 mRNA (PMID 27188386)
- [NOG protein co-treated with trichostatin A co-treated with dorsomorphin co-treated with 4-(5-benzo(1,3)dioxol-5-yl-4-pyridin-2-yl-1H-imidazol-2-yl)benzamide] results in increased expression of MSX2 mRNA (PMID 27188386)
- [NOG protein co-treated with Valproic Acid co-treated with dorsomorphin co-treated with 4-(5-benzo(1,3)dioxol-5-yl-4-pyridin-2-yl-1H-imidazol-2-yl)benzamide] results in increased expression of MSX2 mRNA (PMID 27188386)
- [NOG protein co-treated with mercuric bromide co-treated with dorsomorphin co-treated with 4-(5-benzo(1,3)dioxol-5-yl-4-pyridin-2-yl-1H-imidazol-2-yl)benzamide] results in increased expression of MT1E mRNA (PMID 27188386)
- [NOG protein co-treated with p-Chloromercuribenzoic Acid co-treated with dorsomorphin co-treated with 4-(5-benzo(1,3)dioxol-5-yl-4-pyridin-2-yl-1H-imidazol-2-yl)benzamide] results in increased expression of MT1E mRNA (PMID 27188386)
- [NOG protein co-treated with Phenylmercuric Acetate co-treated with dorsomorphin co-treated with 4-(5-benzo(1,3)dioxol-5-yl-4-pyridin-2-yl-1H-imidazol-2-yl)benzamide] results in increased expression of MT1E mRNA (PMID 27188386)
- [NOG protein co-treated with Valproic Acid co-treated with dorsomorphin co-treated with 4-(5-benzo(1,3)dioxol-5-yl-4-pyridin-2-yl-1H-imidazol-2-yl)benzamide] results in increased expression of MT1E mRNA (PMID 27188386)
- [NOG protein co-treated with mercuric bromide co-treated with dorsomorphin co-treated with 4-(5-benzo(1,3)dioxol-5-yl-4-pyridin-2-yl-1H-imidazol-2-yl)benzamide] results in increased expression of MT1F mRNA (PMID 27188386)
- [NOG protein co-treated with p-Chloromercuribenzoic Acid co-treated with dorsomorphin co-treated with 4-(5-benzo(1,3)dioxol-5-yl-4-pyridin-2-yl-1H-imidazol-2-yl)benzamide] results in increased expression of MT1F mRNA (PMID 27188386)
- [NOG protein co-treated with Phenylmercuric Acetate co-treated with dorsomorphin co-treated with 4-(5-benzo(1,3)dioxol-5-yl-4-pyridin-2-yl-1H-imidazol-2-yl)benzamide] results in increased expression of MT1F mRNA (PMID 27188386)
- [NOG protein co-treated with Valproic Acid co-treated with dorsomorphin co-treated with 4-(5-benzo(1,3)dioxol-5-yl-4-pyridin-2-yl-1H-imidazol-2-yl)benzamide] results in increased expression of MT1F mRNA (PMID 27188386)
- [NOG protein co-treated with mercuric bromide co-treated with dorsomorphin co-treated with 4-(5-benzo(1,3)dioxol-5-yl-4-pyridin-2-yl-1H-imidazol-2-yl)benzamide] results in increased expression of MT1G mRNA (PMID 27188386)
- [NOG protein co-treated with p-Chloromercuribenzoic Acid co-treated with dorsomorphin co-treated with 4-(5-benzo(1,3)dioxol-5-yl-4-pyridin-2-yl-1H-imidazol-2-yl)benzamide] results in increased expression of MT1G mRNA (PMID 27188386)
- [NOG protein co-treated with Phenylmercuric Acetate co-treated with dorsomorphin co-treated with 4-(5-benzo(1,3)dioxol-5-yl-4-pyridin-2-yl-1H-imidazol-2-yl)benzamide] results in increased expression of MT1G mRNA (PMID 27188386)
- [NOG protein co-treated with Valproic Acid co-treated with dorsomorphin co-treated with 4-(5-benzo(1,3)dioxol-5-yl-4-pyridin-2-yl-1H-imidazol-2-yl)benzamide] results in increased expression of MT1G mRNA (PMID 27188386)
- [NOG protein co-treated with mercuric bromide co-treated with dorsomorphin co-treated with 4-(5-benzo(1,3)dioxol-5-yl-4-pyridin-2-yl-1H-imidazol-2-yl)benzamide] results in increased expression of MT1H mRNA (PMID 27188386)
- [NOG protein co-treated with p-Chloromercuribenzoic Acid co-treated with dorsomorphin co-treated with 4-(5-benzo(1,3)dioxol-5-yl-4-pyridin-2-yl-1H-imidazol-2-yl)benzamide] results in increased expression of MT1H mRNA (PMID 27188386)
- [NOG protein co-treated with Phenylmercuric Acetate co-treated with dorsomorphin co-treated with 4-(5-benzo(1,3)dioxol-5-yl-4-pyridin-2-yl-1H-imidazol-2-yl)benzamide] results in increased expression of MT1H mRNA (PMID 27188386)
- [NOG protein co-treated with Valproic Acid co-treated with dorsomorphin co-treated with 4-(5-benzo(1,3)dioxol-5-yl-4-pyridin-2-yl-1H-imidazol-2-yl)benzamide] results in increased expression of MT1H mRNA (PMID 27188386)
- [NOG protein co-treated with mercuric bromide co-treated with dorsomorphin co-treated with 4-(5-benzo(1,3)dioxol-5-yl-4-pyridin-2-yl-1H-imidazol-2-yl)benzamide] results in increased expression of MT1HL1 mRNA (PMID 27188386)
- [NOG protein co-treated with p-Chloromercuribenzoic Acid co-treated with dorsomorphin co-treated with 4-(5-benzo(1,3)dioxol-5-yl-4-pyridin-2-yl-1H-imidazol-2-yl)benzamide] results in increased expression of MT1HL1 mRNA (PMID 27188386)
- [NOG protein co-treated with Phenylmercuric Acetate co-treated with dorsomorphin co-treated with 4-(5-benzo(1,3)dioxol-5-yl-4-pyridin-2-yl-1H-imidazol-2-yl)benzamide] results in increased expression of MT1HL1 mRNA (PMID 27188386)
- [NOG protein co-treated with Valproic Acid co-treated with dorsomorphin co-treated with 4-(5-benzo(1,3)dioxol-5-yl-4-pyridin-2-yl-1H-imidazol-2-yl)benzamide] results in increased expression of MT1HL1 mRNA (PMID 27188386)
- [NOG protein co-treated with p-Chloromercuribenzoic Acid co-treated with dorsomorphin co-treated with 4-(5-benzo(1,3)dioxol-5-yl-4-pyridin-2-yl-1H-imidazol-2-yl)benzamide] results in increased expression of MT1M mRNA (PMID 27188386)
- [NOG protein co-treated with Phenylmercuric Acetate co-treated with dorsomorphin co-treated with 4-(5-benzo(1,3)dioxol-5-yl-4-pyridin-2-yl-1H-imidazol-2-yl)benzamide] results in decreased expression of MT1M mRNA (PMID 27188386)
- [NOG protein co-treated with mercuric bromide co-treated with dorsomorphin co-treated with 4-(5-benzo(1,3)dioxol-5-yl-4-pyridin-2-yl-1H-imidazol-2-yl)benzamide] results in increased expression of MT1X mRNA (PMID 27188386)
- [NOG protein co-treated with p-Chloromercuribenzoic Acid co-treated with dorsomorphin co-treated with 4-(5-benzo(1,3)dioxol-5-yl-4-pyridin-2-yl-1H-imidazol-2-yl)benzamide] results in increased expression of MT1X mRNA (PMID 27188386)
- [NOG protein co-treated with Phenylmercuric Acetate co-treated with dorsomorphin co-treated with 4-(5-benzo(1,3)dioxol-5-yl-4-pyridin-2-yl-1H-imidazol-2-yl)benzamide] results in increased expression of MT1X mRNA (PMID 27188386)
- [NOG protein co-treated with Valproic Acid co-treated with dorsomorphin co-treated with 4-(5-benzo(1,3)dioxol-5-yl-4-pyridin-2-yl-1H-imidazol-2-yl)benzamide] results in increased expression of MT1X mRNA (PMID 27188386)
- [NOG protein co-treated with mercuric bromide co-treated with dorsomorphin co-treated with 4-(5-benzo(1,3)dioxol-5-yl-4-pyridin-2-yl-1H-imidazol-2-yl)benzamide] results in increased expression of MT2A mRNA (PMID 27188386)
- [NOG protein co-treated with p-Chloromercuribenzoic Acid co-treated with dorsomorphin co-treated with 4-(5-benzo(1,3)dioxol-5-yl-4-pyridin-2-yl-1H-imidazol-2-yl)benzamide] results in increased expression of MT2A mRNA (PMID 27188386)
- [NOG protein co-treated with Phenylmercuric Acetate co-treated with dorsomorphin co-treated with 4-(5-benzo(1,3)dioxol-5-yl-4-pyridin-2-yl-1H-imidazol-2-yl)benzamide] results in increased expression of MT2A mRNA (PMID 27188386)
- [NOG protein co-treated with Valproic Acid co-treated with dorsomorphin co-treated with 4-(5-benzo(1,3)dioxol-5-yl-4-pyridin-2-yl-1H-imidazol-2-yl)benzamide] results in increased expression of MT2A mRNA (PMID 27188386)
- [NOG protein co-treated with Phenylmercuric Acetate co-treated with dorsomorphin co-treated with 4-(5-benzo(1,3)dioxol-5-yl-4-pyridin-2-yl-1H-imidazol-2-yl)benzamide] results in decreased expression of MTA3 mRNA (PMID 27188386)
- [NOG protein co-treated with Valproic Acid co-treated with dorsomorphin co-treated with 4-(5-benzo(1,3)dioxol-5-yl-4-pyridin-2-yl-1H-imidazol-2-yl)benzamide] results in decreased expression of MTA3 mRNA (PMID 27188386)
- [NOG protein co-treated with trichostatin A co-treated with dorsomorphin co-treated with 4-(5-benzo(1,3)dioxol-5-yl-4-pyridin-2-yl-1H-imidazol-2-yl)benzamide] results in increased expression of MTAP mRNA (PMID 27188386)
- [NOG protein co-treated with Valproic Acid co-treated with dorsomorphin co-treated with 4-(5-benzo(1,3)dioxol-5-yl-4-pyridin-2-yl-1H-imidazol-2-yl)benzamide] results in increased expression of MTAP mRNA (PMID 27188386)
- [NOG protein co-treated with entinostat co-treated with dorsomorphin co-treated with 4-(5-benzo(1,3)dioxol-5-yl-4-pyridin-2-yl-1H-imidazol-2-yl)benzamide] results in increased expression of MTARC1 mRNA (PMID 27188386)
- [NOG protein co-treated with Valproic Acid co-treated with dorsomorphin co-treated with 4-(5-benzo(1,3)dioxol-5-yl-4-pyridin-2-yl-1H-imidazol-2-yl)benzamide] results in increased expression of MTARC1 mRNA (PMID 27188386)
- [NOG protein co-treated with entinostat co-treated with dorsomorphin co-treated with 4-(5-benzo(1,3)dioxol-5-yl-4-pyridin-2-yl-1H-imidazol-2-yl)benzamide] results in increased expression of MTARC2 mRNA (PMID 27188386)
- [NOG protein co-treated with Panobinostat co-treated with dorsomorphin co-treated with 4-(5-benzo(1,3)dioxol-5-yl-4-pyridin-2-yl-1H-imidazol-2-yl)benzamide] results in increased expression of MTARC2 mRNA (PMID 27188386)
- [NOG protein co-treated with Phenylmercuric Acetate co-treated with dorsomorphin co-treated with 4-(5-benzo(1,3)dioxol-5-yl-4-pyridin-2-yl-1H-imidazol-2-yl)benzamide] results in decreased expression of MTBP mRNA (PMID 27188386)
- [NOG protein co-treated with Valproic Acid co-treated with dorsomorphin co-treated with 4-(5-benzo(1,3)dioxol-5-yl-4-pyridin-2-yl-1H-imidazol-2-yl)benzamide] results in decreased expression of MTBP mRNA (PMID 27188386)
- [NOG protein co-treated with Valproic Acid co-treated with dorsomorphin co-treated with 4-(5-benzo(1,3)dioxol-5-yl-4-pyridin-2-yl-1H-imidazol-2-yl)benzamide] results in increased expression of MTCL3 mRNA (PMID 27188386)
